MNXR174585: Mg2+-ATPase

Reaction: H(+) (MNXM1) [side 1] + ADP (MNXM40333) [side 1] + 1-hexadecanoyl-2-(9Z,12Z-octadecadienoyl)-sn-glycero-3-phospho-(1D-myo-inositol) (MNXM680593) [side 2] + phosphate (MNXM9) [side 1] = ATP (MNXM3) [side 1] + 1-hexadecanoyl-2-(9Z,12Z-octadecadienoyl)-sn-glycero-3-phospho-(1D-myo-inositol) (MNXM680593) [side 1] + H2O (WATER) [side 1]
Mass and charge balanced. Transport between compartments.
Compounds:
- H(+) (MNXM1; mnx:PROTON), H, charge 1, SMILES [H+]
- ADP (MNXM40333; chebi:456216), C10H12N5O10P2, charge -3, SMILES NC1=NC=NC2=C1N=CN2[C@@H]1O[C@H](COP(=O)([O-])OP(=O)([O-])[O-])[C@@H](O)[C@H]1O
- 1-hexadecanoyl-2-(9Z,12Z-octadecadienoyl)-sn-glycero-3-phospho-(1D-myo-inositol) (MNXM680593; chebi:72838), C43H78O13P, charge -1, SMILES CCCCC/C=C\C/C=C\CCCCCCCC(=O)O[C@H](COC(=O)CCCCCCCCCCCCCCC)COP(=O)([O-])O[C@@H]1[C@H](O)[C@H](O)[C@@H](O)[C@H](O)[C@H]1O
- phosphate (MNXM9; chebi:43474), HO4P, charge -2, SMILES [H]OP(=O)([O-])[O-]
- ATP (MNXM3; chebi:30616), C10H12N5O13P3, charge -4, SMILES NC1=NC=NC2=C1N=CN2[C@@H]1O[C@H](COP(=O)([O-])OP(=O)([O-])OP(=O)([O-])[O-])[C@@H](O)[C@H]1O
- H2O (WATER; mnx:WATER), H2O, charge 0, SMILES [H]O[H]
EC numbers: 3.6.3.1 (Transferred entry: 7.6.2.1)

The same reaction in each source database:
- ModelSEED rxn18258 (Mg2+-ATPase; 3.6.3.1-RXN.ce.metaexp.CPD-8321_CPD-8321; ATP phosphohydrolase (phospholipid-flipping); aminophospholipid-transporting ATPase; flippase; phospholipid-translocating ATPase): H2O [inside] + ATP [inside] + 1-16:0-2-18:2-phosphatidylinositol [inside] = ADP [inside] + Phosphate [inside] + H+ [inside] + 1-16:0-2-18:2-phosphatidylinositol [outside]
